# The SV40 Virus Viroporin VP2 (SV40 VP2) Family (TC 1.A.83)

Transporter Classification Database family. Class 1: Channels/Pores; subclass 1.A: α-Type Channels. 6 transport systems.

1.A.83.1.1  Viroporin VP2
  Example: VP2 of SV40 virus [Viruses]
  Substrates: molecule
  Protein: P03093 - Minor capsid protein VP2 - Simian virus 40 (SV40) - 2 TMS - Host nucleus

1.A.83.1.2  SV40 VP4 viroporin protein of 125 aas and 1 TMS (Raghava et al. 2011). It forms Ca2+-selective toroidal pores to disrupt membranes for viral particle release (Raghava et al. 2013; Scott and Griffin 2015).
  Example: VP4 of Simian Virus 40 (SV40)
  Substrates: molecule
  Protein: A7E3J0 - Late nonstructural protein VP4 - Simian virus 40 (SV40) - 1 TMS

1.A.83.1.3  VP2 protein of 240 aas and 1 TMS.
  Example: VP2 of Pan troglodytes verus polyomavirus 1a
  Substrates: molecule
  Protein: E5LA38 - VP2 - Pan troglodytes verus polyomavirus 1a - 1 TMS

1.A.83.1.4  VP3 protein of 190 aas and 1 TMS
  Example: VP3 of Chimpanzee polyomavirus
  Substrates: molecule
  Protein: E5AX41 - VP3 protein - Chimpanzee polyomavirus - 1 TMS

1.A.83.1.5  The structure of the polyomavirus internal protein including a synthetic fragment of 18 aas in which the C-terminal sequence is derived from Vp2 of 319 aas and a 283 aa fragment of the major capsid protein Vp1, which has a full length of 384 aas, is known (1CN3), providing insight into their involvement in viral entry (Chen et al. 1998). The fragments of Vp1 and Vp2, present in this complex, are derived by proteolysis from two large full length proteins, Vp1 and Vp2 as noted above. These full length proteins are included here under TC# 1.A.83.1.5. There are multiple structures reported in PDB of the Vp1 protein: 1CN3, 1SID, 1SIE, 1VPN, 1VPS, 5CPZ, 5CQ0.
  Example: Vp2 of polyomavirus
  Substrates: molecule
  Proteins: P49302 - Capsid protein VP1 - Murine polyomavirus (strain P16 small-plaque) (MPyV); P12908 - Minor capsid protein VP2 - Murine polyomavirus (strain Crawford small-plaque) (MPyV) - 1 TMS - Virion; 1CN3_F - F Chain F, FRAGMENT OF COAT PROTEIN VP2 - Mouse polyomavirus (strain Crawford small-plaque)

1.A.83.1.6  Minor capsid protein VP2/VP3 complex. Isoforms VP2 and VP3 are structural proteins that reside within the core of the capsid surrounded by 72 VP1 pentamers. They participate in host cell receptor binding together with VP1, the major capsid protein. Following virus endocytosis and trafficking to the endoplasmic reticulum, VP2 and VP3 form oligomers and integrate into the endoplasmic reticulum membrane. Heterooligomer VP2-VP3 may create a viroporin for transporting the viral genome across the ER membrane to the cytoplasm. Nuclear entry of the viral DNA involves the selective exposure and importin recognition of a VP2 or Vp3 nuclear localization signal (shared C-terminus). hey play a role in virion assembly within the nucleus, in particular through a DNA-binding domain located in the C-terminal region. N-terminal myristoylation suggests a scaffold function for virion assembly.
  Example: VP2/VP3 of Budgerigar fledgling disease virus (BFPyV) (Aves polyomavirus 1) VP2, 341 aas with 1 - 2 TMSs, P13892 VP3, 235 aas with 2 - 3 TMSs, D2KCA6
  Substrates: protein polypeptide chain, nucleic acid
  Proteins: P13892 - Minor capsid protein VP2 - Budgerigar fledgling disease virus (BFPyV) (Aves polyomavirus 1) - 1 TMS - Virion; D3KCA6 - Minor capsid protein - Budgerigar fledgling disease virus (BFPyV) - 1 TMS - Endoplasmic reticulum